# ASB3
Organism: Homo sapiens
Identifier: Q9Y575
Protein name: Ankyrin repeat and SOCS box protein 3

Regulation collected from pathway and interaction resources:
AR (Androgen receptor) regulates transcription of ASB3 [HTRIdb; PMID 20610535]
FOXP3 (Forkhead box protein P3) regulates transcription of ASB3 [HTRIdb; PMID 20554955]
Binding partners, no direction known: CUL5 [InnateDB, SPIKE; PMID 21145461, 17353931]; ELOC [BioGRID, HINT, InnateDB; PMID 15899873, 33961781]

Intercellular roles and location: intracellular